Pathway: pyridoxal 5'-phosphate salvage
Organism: Deinococcus radiodurans (strain ATCC 13939 / DSM 20539 / JCM 16871 / CCUG 27074 / LMG 4051 / NBRC 15346 / NCIMB 9279 / VKM B-1422 / R1)

Class: Cofactor metabolism

Sub-pathway: pyridoxal 5'-phosphate from pyridoxal
Step 1 of 1: Pyridoxal kinase PdxY, gene pdxY (DR_A0184), UniProt Q9RYX0, EC 2.7.1.35
  pyridoxal + ATP = pyridoxal 5'-phosphate + ADP + H(+) [RHEA:10224]
  Cofactors: Mg(2+)
  Function: Pyridoxal kinase involved in the salvage pathway of pyridoxal 5'-phosphate (PLP). Catalyzes the phosphorylation of pyridoxal to PLP.
  Evidence for the pathway: by sequence model

Sub-pathway: pyridoxal 5'-phosphate from pyridoxamine 5'-phosphate
Step 1 of 1: Pyridoxine/pyridoxamine 5'-phosphate oxidase, gene pdxH (DR_0495), UniProt Q9RX20, EC 1.4.3.5
  pyridoxamine 5'-phosphate + O2 + H2O = pyridoxal 5'-phosphate + H2O2 + NH4(+) [RHEA:15817]
  pyridoxine 5'-phosphate + O2 = pyridoxal 5'-phosphate + H2O2 [RHEA:15149]
  Cofactors: FMN
  Function: Catalyzes the oxidation of either pyridoxine 5'-phosphate (PNP) or pyridoxamine 5'-phosphate (PMP) into pyridoxal 5'-phosphate (PLP).
  Evidence for the pathway: by sequence model

Sub-pathway: pyridoxal 5'-phosphate from pyridoxine 5'-phosphate
Step 1 of 1: Pyridoxine/pyridoxamine 5'-phosphate oxidase, gene pdxH (DR_0495), UniProt Q9RX20, EC 1.4.3.5
  pyridoxamine 5'-phosphate + O2 + H2O = pyridoxal 5'-phosphate + H2O2 + NH4(+) [RHEA:15817]
  pyridoxine 5'-phosphate + O2 = pyridoxal 5'-phosphate + H2O2 [RHEA:15149]
  Cofactors: FMN
  Function: Catalyzes the oxidation of either pyridoxine 5'-phosphate (PNP) or pyridoxamine 5'-phosphate (PMP) into pyridoxal 5'-phosphate (PLP).
  Evidence for the pathway: by sequence model
